Curated chemical-gene interactions, Comparative Toxicogenomics Database
Organism: Bos taurus

Interactions in context:
- the compound promotes the reaction [gamma-Aminobutyric Acid results in increased activity of GABRB1 protein] (PMID 11676023)

Compound: butylphen (MeSH C006862)
